Alox5 (MGI:MGI:87999)
GO-CAM causal activity model. Organism: Mus musculus.

Annotated activities:
- Alox5 acts causally upstream of or within leukotriene biosynthetic process [PMID 19075240]
- Alox5 acts causally upstream of or within leukotriene metabolic process [PMID 11867678]
- Alox5 acts causally upstream of or within inflammatory response [PMID 11867678]
- Alox5 acts causally upstream of or within leukotriene production involved in inflammatory response [PMID 9091580]
- Alox5 has protein binding; input Alox5ap [PMID 19075240]
Other statements:
- Alox5 (located in cytoplasm) [PMID 12140292]
- Alox5 (located in nucleus) [PMID 12140292]